Ortholog: thioredoxin
KEGG ortholog K03671
Symbol: TXN, trxA

[Pathways]
  NOD-like receptor signaling pathway (map04621)
  Parkinson disease (map05012)
  Salmonella infection (map05132)
  Fluid shear stress and atherosclerosis (map05418)

[Diseases]
  Combined oxidative phosphorylation deficiency (H00891)

[Functional classification]
  KEGG Orthology (KO) > Brite Hierarchies > Protein families: genetic information processing > Chaperones and folding catalysts
  Chaperones and folding catalysts > Protein folding catalysts > Protein disulfide isomerase

[Genes in model organisms]
  Homo sapiens (human): TXN2, TXN
  Mus musculus (house mouse): Txn1, Txn2
  Drosophila melanogaster (fruit fly): CG13473, Trx2, TrxT, dhd, CG8517, CG8993
  Caenorhabditis elegans (nematode): trx-2, trx-1, trx-4
  Saccharomyces cerevisiae (budding yeast): TRX3, TRX2, TRX1
  Arabidopsis thaliana (thale cress): THM1, CXXS1, ATTRX4, TO2, TRX5, TH7, TH8, ATHM3, TO1, CXXS2, TRXF1, TH9, TRX-M4, TRX1, AT3G53220, AT3G56420, ATHM2, AT4G12170, TRXF2, TRX2, TRX3
  Escherichia coli K-12 MG1655: trxA
  Bacillus subtilis subsp. subtilis 168: yosR, trxA
  Rattus norvegicus (rat): Txn1, Txn2
  Danio rerio (zebrafish): txna, txn2, txnb
  Schizosaccharomyces pombe (fission yeast): trx2, trx1
  Oryza sativa japonica (Japanese rice): OsJ_04513, OsJ_00524, OsJ_07676, OsJ_12982, OsJ_15561, OsJ_15765, OsCXXS1, OsJ_17272, OsTrx20, 4339267, OsTrxh1, OsJ_23401, 4347843, OsJ_22283, OsTrxm5
  Mycobacterium tuberculosis H37Rv: trxC
  Pseudomonas aeruginosa PAO1: PA2694, trxA
  Synechocystis sp. PCC 6803: trx, trxA

[Cross-references]
  COG: COG0526
  GO: 0030508

[References]
  Mitchell DA and Marletta MA. Thioredoxin catalyzes the S-nitrosation of the caspase-3 active site cysteine. Nat Chem Biol 1:154-8 (2005) doi:10.1038/nchembio720
  Wollman EE et al. Cloning and expression of a cDNA for human thioredoxin. J Biol Chem 263:15506-12 (1988) PMID:3170595
